GDP-alpha-D-mannose biosynthesis in Xanthomonas campestris pv. campestris (strain ATCC 33913 / DSM 3586 / NCPPB 528 / LMG 568 / P 25)

Class: Nucleotide-sugar biosynthesis

Sub-pathway: alpha-D-mannose 1-phosphate from D-fructose 6-phosphate
Step 1 of 2: Xanthan biosynthesis protein XanB, gene xanB (XCC0625), UniProt P0C7J3, EC 5.3.1.8, 2.7.7.13
  D-mannose 6-phosphate = D-fructose 6-phosphate [RHEA:12356]
  alpha-D-mannose 1-phosphate + GTP + H(+) = GDP-alpha-D-mannose + diphosphate [RHEA:15229]
  Function: Involved in xanthan production.
Step 2 of 2: Phosphohexose mutases, gene xanA (XCC0626), UniProt P0C7J2, EC 5.4.2.2, 5.4.2.8
  alpha-D-glucose 1-phosphate = alpha-D-glucose 6-phosphate [RHEA:23536]
  alpha-D-mannose 1-phosphate = D-mannose 6-phosphate [RHEA:11140]
  Cofactors: Mg(2+)
  Function: Involved in xanthan production.

Sub-pathway: GDP-alpha-D-mannose from alpha-D-mannose 1-phosphate (GTP route)
Step 1 of 1: Xanthan biosynthesis protein XanB, gene xanB (XCC0625), UniProt P0C7J3, EC 5.3.1.8, 2.7.7.13
  D-mannose 6-phosphate = D-fructose 6-phosphate [RHEA:12356]
  alpha-D-mannose 1-phosphate + GTP + H(+) = GDP-alpha-D-mannose + diphosphate [RHEA:15229]
